farp1 (ZFIN:ZDB-GENE-070424-163)
Organism: Danio rerio
Type: Gene Ontology causal activity model

Annotated activities:
- farp1 acts causally upstream of or within glomerular filtration [mutant phenotype: PMID 29791858]
- farp1 has phosphatidylinositol binding [sequence similarity: PMID 29992992]
- farp1 has phosphatidylinositol phosphate binding [sequence similarity: PMID 29992992]
- farp1 has phosphatidylserine binding [sequence similarity: PMID 29992992]